Reaction: 3'-hydroxy-simvastatin-lactone form (MNXM744436) + H2O (WATER) = 3'-hydroxy-simvastatin-acid form (MNXM744437)
Mass and charge balanced.
Compounds:
- 3'-hydroxy-simvastatin-lactone form (MNXM744436; biggM:3hsmv), C25H38O6, charge 0, SMILES CCC(C)(C)C(=O)OC1CC(C)=CC2=CC(O)C(C)C(CCC3CC(O)CC(=O)O3)C21
- H2O (WATER; mnx:WATER), H2O, charge 0, SMILES [H]O[H]
- 3'-hydroxy-simvastatin-acid form (MNXM744437; biggM:3hsmvacid), C25H40O7, charge 0, SMILES CCC(C)(C)C(=O)OC1CC(C)=CC2=CC(O)C(C)C(CCC(O)CC(O)CC(=O)O)C21

The same reaction in each source database:
- BiGG: H+ + 3'-hydroxy-simvastatin-acid form = H2O H2O + 3'-hydroxy-simvastatin-lactone form
- VMH: Water + 3-hydroxy-simvastatin-lactone form => h + 3-hydroxy-simvastatin-acid form

Names: Conversion of 3-hydroxy simvastatin lactone to acid form

Source identifiers: BiGG 3HSMVACIDhep, VMH 3HSMVACIDhep
MetaNetX MNXR153956
